Reaction: H2O + 4-Pyridoxic acid 5-phosphate <-> Phosphate + 4-Pyridoxate (SABIO-RK)
MetaNetX Reaction: MNXR129573

Homo sapiens: pyridoxal phosphatase (EC 3.1.3.74).
  - H2O + 4-Pyridoxic acid 5-phosphate => 4-Pyridoxate + Phosphate; rate law Michaelis-Menten; pH 7.4, 37 °C; Km(4-Pyridoxic acid 5-phosphate) 1.12e-06 ± 1.9e-07 M, concentration(4-Pyridoxic acid 5-phosphate) 2e-06 to 2e-05 M, concentration(unknown compound) 2e-05 to 0.00016 mg/ml, Vmax/Km(4-Pyridoxic acid 5-phosphate) 4.783e+05 s^-1 g^-1, Vmax 0.0001072 ± 5.833e-06 mol s^-1 g^-1
  - H2O + 4-Pyridoxic acid 5-phosphate => 4-Pyridoxate + Phosphate; rate law Michaelis-Menten; pH 7.4, 37 °C; concentration(unknown compound) 8e-09 g, Vmax 3.667e-05 ± 8.667e-07 mol s^-1 g^-1, concentration(4-Pyridoxic acid 5-phosphate) 1.73e-06 to 2.76e-05 M, Km(4-Pyridoxic acid 5-phosphate) 2.55e-06 ± 3.8e-07 M, concentration(Mg2+) 0.004 M